# DNA-directed RNA polymerase III subunit RPC2 (gene POLR3B, UniProt Q9NW08, HMDBP00752, locus 12q23.3); also called C128, DNA-directed RNA polymerase III 127.6 kDa polypeptide, DNA-directed RNA polymerase III subunit B, RNA polymerase III subunit C2

Organism: Homo sapiens
Type: enzyme
EC: 2.7.7.6
Location: Nucleus
General function: Involved in DNA-directed RNA polymerase activity
Specific function: DNA-dependent RNA polymerase catalyzes the transcription of DNA into RNA using the four ribonucleoside triphosphates as substrates. Second largest core component of RNA polymerase III which synthesizes small RNAs, such as 5S rRNA and tRNAs. Proposed to contribute to the polymerase catalytic activity and forms the polymerase active center together with the largest subunit. Pol III is composed of mobile elements and RPC2 is part of the core element with the central large cleft and probably a clamp element that moves to open and close the cleft (By similarity). Plays a key role in sensing and limiting infection by intracellular bacteria and DNA viruses. Acts as nuclear and cytosolic DNA sensor involved in innate immune response. Can sense non-self dsDNA that serves as template for transcription into dsRNA. The non-self RNA polymerase III transcripts, such as Epstein-Barr virus-encoded RNAs (EBERs) induce type I interferon and NF- Kappa-B through the RIG-I pathway.
Domains: RNA_pol_Rpb2_1 (PF04563), RNA_pol_Rpb2_2 (PF04561), RNA_pol_Rpb2_3 (PF04565), RNA_pol_Rpb2_4 (PF04566), RNA_pol_Rpb2_5 (PF04567), RNA_pol_Rpb2_6 (PF00562), RNA_pol_Rpb2_7 (PF04560)

## Reactions
Nucleoside triphosphate + RNA(n) = Pyrophosphate + RNA(n + 1) (experimental data)
reaction R00435 (experimental data)
reaction R00441 (experimental data)
reaction R00442 (experimental data)
reaction R00443 (experimental data)

## Associated metabolites
Adenosine triphosphate; Guanosine triphosphate; Thymidine 5'-triphosphate; Cytidine triphosphate; Pyrophosphate; Uridine triphosphate

## Pathways
Cytosolic DNA-sensing pathway (map04623); Epstein-Barr virus infection (map05169); Purine metabolism (map00230); Pyrimidine metabolism (map00240); RNA polymerase (map03020)

## Gene Ontology
Biological process: defense response to virus; innate immune response; transcription, DNA-dependent; positive regulation of interferon-beta production; termination of RNA polymerase III transcription; transcription elongation from RNA polymerase III promoter; positive regulation of innate immune response
Cellular component: nucleoplasm
Function: ribonucleoside binding; catalytic activity; transferase activity; transferase activity, transferring phosphorus-containing groups; nucleoside binding; nucleic acid binding; binding; dna-directed rna polymerase activity; dna binding; rna polymerase activity; nucleotidyltransferase activity
Molecular function: DNA binding; ribonucleoside binding; metal ion binding; DNA-directed RNA polymerase activity
Process: cellular macromolecule biosynthetic process; macromolecule biosynthetic process; biosynthetic process; metabolic process; transcription

## References
PMID 14702039, PMID 15489334, PMID 17287340, PMID 12391170, PMID 19631370, PMID 19609254